MNXR166877: reaction in the MetaNetX namespace

Reaction: lanosteryl ester + CoA = an acyl-CoA + lanosterol
Not balanced or not checked.
Compounds:
- lanosteryl ester (MNXM59725; chebi:52394), C31H49O2*, charge 0, SMILES [*]C(=O)O[C@H]1CC[C@]2(C)C3=C(CC[C@H]2C1(C)C)[C@]1(C)CC[C@H]([C@H](C)CCC=C(C)C)[C@@]1(C)CC3
- CoA (MNXM727276; chebi:57287), C21H32N7O16P3S, charge -4, SMILES CC(C)(COP(=O)([O-])OP(=O)([O-])OC[C@H]1O[C@@H](N2C=NC3=C2N=CN=C3N)[C@H](O)[C@@H]1OP(=O)([O-])[O-])[C@@H](O)C(=O)NCCC(=O)NCCS
- an acyl-CoA (MNXM729257; chebi:58342), C22H31N7O17P3S*, charge -4, SMILES [*]C(=O)SCCNC(=O)CCNC(=O)[C@H](O)C(C)(C)COP(=O)([O-])OP(=O)([O-])OC[C@H]1O[C@@H](N2C=NC3=C2N=CN=C3N)[C@H](O)[C@@H]1OP(=O)([O-])[O-]
- lanosterol (MNXM736942; chebi:16521), C30H50O, charge 0, SMILES CC(C)=CCC[C@@H](C)[C@H]1CC[C@@]2(C)C3=C(CC[C@]12C)[C@@]1(C)CC[C@H](O)C(C)(C)[C@@H]1CC3

The same reaction in each source database:
- Rhea 33479: lanosterol + an acyl-CoA = lanosteryl ester + CoA
